Causal activity model. Organism: Mus musculus.

1. activity of Lrit3 [PMID 31959619]
   occurs in: retina [PMID 31959619]
   is causally upstream of or within synaptic signaling [PMID 31959619]

2. activity of Lrit3 [PMID 31959619]
   occurs in: retina [PMID 31959619]
   is causally upstream of or within response to light stimulus [PMID 31959619]

3. activity of Lrit3 [PMID 31959619]
   is causally upstream of or within gene expression [PMID 31959619]

4. protein binding, enabled by Nyx [PMID 31959619]

5. protein binding, enabled by Lrit3 [PMID 31959619]

Gene products: Lrit3, Nyx

Model: Lrit3, Nyx mouse PMID:31959619